acyl-Kdo2-lipid IVA acyltransferase
Rhea reaction RHEA:28438

Enzyme classification: EC 2.3.1.243, acyl-Kdo2-lipid IVA acyltransferase
Equation: alpha-Kdo-(2->4)-alpha-Kdo-(2->6)-(dodecanoyl)-lipid IVA (E. coli) + tetradecanoyl-[ACP] = alpha-Kdo-(2->4)-alpha-Kdo-(2->6)-lipid A (E. coli) + holo-[ACP]
Left side:
- alpha-Kdo-(2->4)-alpha-Kdo-(2->6)-(dodecanoyl)-lipid IVA (E. coli) [(KDO)2-(lauroyl)-lipid IVA(6−)]: CHEBI:61524; formula C96H170N2O38P2, charge -6; SMILES CCCCCCCCCCCC(=O)O[C@H](CCCCCCCCCCC)CC(=O)N[C@H]1[C@H](OC[C@H]2O[C@H](OP(=O)([O-])[O-])[C@H](NC(=O)C[C@H](O)CCCCCCCCCCC)[C@@H](OC(=O)C[C@H](O)CCCCCCCCCCC)[C@@H]2O)O[C@H](CO[C@]2(C(=O)[O-])C[C@@H](O[C@]3(C(=O)[O-])C[C@@H](O)[C@@H](O)[C@@H]([C@H](O)CO)O3)[C@@H](O)[C@@H]([C@H](O)CO)O2)[C@@H](OP(=O)([O-])[O-])[C@@H]1OC(=O)C[C@H](O)CCCCCCCCCCC
- tetradecanoyl-[ACP]: GENERIC:9648; reactive part O-(S-tetradecanoylpantetheine-4'-phosphoryl)-L-serine residue (CHEBI:78477)
Right side:
- alpha-Kdo-(2->4)-alpha-Kdo-(2->6)-lipid A (E. coli) [(Kdo)2-lipid A(6−) (E. coli)]: CHEBI:58540; formula C110H196N2O39P2, charge -6; SMILES CCCCCCCCCCCCCC(=O)O[C@H](CCCCCCCCCCC)CC(=O)O[C@@H]1[C@@H](NC(=O)C[C@@H](CCCCCCCCCCC)OC(=O)CCCCCCCCCCC)[C@H](OC[C@H]2O[C@H](OP(=O)([O-])[O-])[C@H](NC(=O)C[C@H](O)CCCCCCCCCCC)[C@@H](OC(=O)C[C@H](O)CCCCCCCCCCC)[C@@H]2O)O[C@H](CO[C@]2(C(=O)[O-])C[C@@H](O[C@]3(C(=O)[O-])C[C@@H](O)[C@@H](O)[C@@H]([C@H](O)CO)O3)[C@@H](O)[C@@H]([C@H](O)CO)O2)[C@H]1OP(=O)([O-])[O-]
- holo-[ACP]: GENERIC:9685; reactive part O-(pantetheine-4'-phosphoryl)-L-serine residue (CHEBI:64479)
Reaction SMILES (left to right): [H][C@]1([C@H](O)CO)O[C@@](O[C@@H]2C[C@](OC[C@H]3O[C@@H](OC[C@H]4O[C@H](OP(=O)([O-])[O-])[C@H](NC(=O)C[C@H](O)CCCCCCCCCCC)[C@@H](OC(=O)C[C@H](O)CCCCCCCCCCC)[C@@H]4O)[C@H](NC(=O)C[C@@H](CCCCCCCCCCC)OC(=O)CCCCCCCCCCC)[C@@H](OC(=O)C[C@H](O)CCCCCCCCCCC)[C@@H]3OP(=O)([O-])[O-])(C(=O)[O-])O[C@]([H])([C@H](O)CO)[C@@H]2O)(C(=O)[O-])C[C@@H](O)[C@H]1O.*N[C@@H](COP(=O)([O-])OCC(C)(C)[C@@H](O)C(=O)NCCC(=O)NCCSC(=O)CCCCCCCCCCCCC)C(*)=O>>CCCCCCCCCCCCCC(=O)O[C@H](CCCCCCCCCCC)CC(=O)O[C@@H]1[C@@H](NC(=O)C[C@@H](CCCCCCCCCCC)OC(=O)CCCCCCCCCCC)[C@H](OC[C@H]2O[C@H](OP(=O)([O-])[O-])[C@H](NC(=O)C[C@H](O)CCCCCCCCCCC)[C@@H](OC(=O)C[C@H](O)CCCCCCCCCCC)[C@@H]2O)O[C@H](CO[C@]2(C(=O)[O-])C[C@@H](O[C@]3(C(=O)[O-])C[C@@H](O)[C@@H](O)[C@@H]([C@H](O)CO)O3)[C@@H](O)[C@@H]([C@H](O)CO)O2)[C@H]1OP(=O)([O-])[O-].*N[C@@H](COP(=O)([O-])OCC(C)(C)[C@@H](O)C(=O)NCCC(=O)NCCS)C(*)=O
Status: approved, chemically balanced.
Cross-references: EcoCyc MYRISTOYLACYLTRAN-RXN; MetaCyc MYRISTOYLACYLTRAN-RXN; KEGG R05075
Specific form of: an alpha-Kdo-(2->4)-alpha-Kdo-(2->6)-(acyl)-lipid IVA + a fatty acyl-[ACP] = an alpha-Kdo-(2->4)-alpha-Kdo-(2->6)-lipid A + holo-[ACP] (RHEA:69400)

Enzymes curated in Swiss-Prot (1 proteins, 1 organisms):
- Escherichia coli (strain K12): lpxM, Lipid A biosynthesis myristoyltransferase (P24205; experimental; PMID:9099672)

Literature: PMID:9099672
